A lipid-related gene of Mus musculus (LIPID MAPS Proteome Database).

EC Number: 3.1.3.2
KEGG pathways: Riboflavin metabolism
BioCyc pathways: phosphate acquisition; phosphate acquisition II
GO function: acid phosphatase activity (IEA); lysophosphatidic acid phosphatase activity (ISS)
GO process: dephosphorylation (ISS); hematopoietic progenitor cell differentiation (IGI); lysobisphosphatidic acid metabolic process (ISS)
GO component: mitochondrion (IDA)
Domains: Histidine phosphatase superfamily; Histidine phosphatase superfamily, clade-2

Together, these records describe Acp6, acid phosphatase 6, lysophosphatidic (Mus musculus).